(S)-2-methylbutanoyl-CoA:acceptor 2,3-oxidoreductase
KEGG reaction R03172

## Equation
(S)-2-Methylbutanoyl-CoA + Acceptor <=> 2-Methylbut-2-enoyl-CoA + Reduced acceptor

## Compounds
* Acceptor (C00028)
* Reduced acceptor (C00030)
* 2-Methylbut-2-enoyl-CoA (C03345, C26H42N7O17P3S)
* (S)-2-Methylbutanoyl-CoA (C15980, C26H44N7O17P3S)

## Substrate-product pairs
* 2-Methylbut-2-enoyl-CoA / (S)-2-Methylbutanoyl-CoA (RC00068)

## Pathways
* Valine, leucine and isoleucine degradation (map00280)
* Metabolic pathways (map01100)
* Biosynthesis of secondary metabolites (map01110)

## Enzymes
* 1.3.99.3 Transferred to (EC 1.3.8.1)
* 1.3.99.13 Transferred to (EC 1.3.8.5)
* and (EC 1.3.8.7)

## Orthologs
* butyryl-CoA dehydrogenase (ACADS, bcd, K00248): human ACADS
* acyl-CoA dehydrogenase (ACADM, acd, K00249): human ACADM; Arabidopsis IBR3
* short-chain 2-methylacyl-CoA dehydrogenase (ACADSB, K09478): human ACADSB
* short-chain 2-methylacyl-CoA dehydrogenase (acdH, K11410)
